Reaction: Lysyl-Cysteinyl-Histidine [side 1] = Lysyl-Cysteinyl-Histidine [side 2]
Mass and charge balanced. Transport between compartments.

The same reaction in each source database:
- BiGG: Lysyl-Cysteinyl-Histidine [model boundary] = Lysyl-Cysteinyl-Histidine [extracellular]

Names: Exchange of LysCysHis

Source identifiers: BiGG EX_lyscyshis_e
MetaNetX MNXR156898
